Curated chemical-gene interactions, Comparative Toxicogenomics Database
Organism: Mus musculus

Interactions in context:
- the compound inhibits the reaction [arsenite results in increased expression of DDIT3 mRNA] (PMID 22215663)
- the compound inhibits the reaction [arsenite results in increased expression of HSPA5 mRNA] (PMID 22215663)
- SLC38A2 mutant form inhibits the reaction [arsenite results in increased transport of the compound] (PMID 22215663)

Compound: 2-(methylamino)isobutyric acid (MeSH C017911)
